Curated chemical-gene interactions, Comparative Toxicogenomics Database
Organism: Mus musculus

The compound results in decreased susceptibility to protein:
- Csf2 (PMID 8193360)

The compound results in increased expression of protein modified form:
- Eif2s1 (PMID 25160872)

The compound results in decreased activity of protein:
- Fbp1 (PMID 31974165)

Interactions in context:
- the compound inhibits the reaction [Lipopolysaccharides results in decreased susceptibility to CSF1 protein] (PMID 8193360)
- [Benzene co-treated with the compound] promotes the reaction [[Lipopolysaccharides co-treated with CSF2 protein] results in increased chemical synthesis of Nitric Oxide] (PMID 8193360)
- the compound results in increased susceptibility to [Lipopolysaccharides co-treated with CSF2 protein] (PMID 8193360)
- the compound inhibits the reaction [EGF protein results in increased phosphorylation of MAPK1 protein] (PMID 25825487)
- the compound inhibits the reaction [EGF protein results in increased phosphorylation of MAPK3 protein] (PMID 25825487)
- the compound promotes the reaction [2,4-dichlorophenol results in increased expression of EIF2S1 protein modified form] (PMID 25160872)
- [the compound results in decreased activity of FBP1 protein] which results in decreased abundance of Adenosine Triphosphate (PMID 31974165)
- [the compound results in decreased activity of FBP1 protein] which results in decreased abundance of Glucose-6-Phosphate (PMID 31974165)
- [the compound results in decreased activity of FBP1 protein] which results in decreased abundance of Glyceraldehyde 3-Phosphate metabolite (PMID 31974165)

Effects on cell and tissue processes:
- the compound inhibits the reaction [Lipopolysaccharides results in increased nitric oxide biosynthetic process], in Macrophages, Cell Line, Transformed, Cell Line, Tumor (PMID 23994084)
- the compound inhibits the reaction [2,4-dichlorophenol results in increased positive regulation of apoptotic process], in Embryo, Mammalian, Fibroblasts, Cell Line (PMID 25160872)
- [the compound results in decreased activity of CYBB protein] inhibits the reaction [Zinc results in increased positive regulation of cell death], in Microglia, Cells, Cultured (PMID 28322340)
- the compound results in decreased positive regulation of cell population proliferation, in NIH 3T3 Cells (PMID 25825487)
- [the compound results in decreased activity of CYBB protein] inhibits the reaction [Zinc results in increased positive regulation of cytosolic calcium ion concentration], in Microglia, Cells, Cultured (PMID 28322340)
- [the compound results in decreased activity of CYBB protein] inhibits the reaction [Zinc results in increased positive regulation of NAD+ ADP-ribosyltransferase activity], in Microglia, Cells, Cultured (PMID 28322340)
- [the compound results in decreased activity of CYBB protein] inhibits the reaction [Zinc results in increased positive regulation of reactive oxygen species biosynthetic process], in Microglia, Cells, Cultured (PMID 28322340)

Compound: Enzyme Inhibitors (MeSH D004791)
